B-NHEJ (Beckup NHEJ)
Signalling relations curated in SPIKE. Organism: Homo sapiens.
1610-1623 Nucleic Acids Research, 2008, Vol. 36, No. 5Histone H1 functions as a stimulatory factorin backup pathways of NHEJ

- Interacts with: Ku heterodimer (Ku-70-ku-80) [PMID 17351632]; LIG3 [PMID 18250087]